Candidate Homo sapiens genes, from OCR of the figure and alias matching: NTS, FANCB, FUS, DEFA1, ZEB1, ERCC6

Caption: Proposed model of AP repair at transcribed regions.AP sites on both transcribed strand (TS) and non-transcribed strand (NTS) are repaired by either Apn1-mediated BER or homologous recombination pathway (HR). Repair by HR is suppressed by Dst1. While Ntg1/Ntg2-mediated BER repairs mostly the AP sites present on TS, Rad26- or Def1-mediated TC-NER repairs the AP sites on NTS. Those AP sites left unrepaired will invoke mutagenic translesion synthesis (TLS). Grey oval and dotted line represent RNA polymerase complex and nascent RNA chain, respectively. AP lesion is denoted by o.
Paper: Def1 and Dst1 play distinct roles in repair of AP lesions in highly transcribed genomic regions. Norah Owiti, et al. DNA Repair (Amst). ;55:31-39. PMC5815317, F8
Pathway figure: Proposed model of AP repair at transcribed regions.AP sites on both transcribed strand (TS) and non-transcribed strand (NTS) are repaired by either Apn1-mediated BER or homologous recombination pathway (HR)
